L-homocysteine biosynthesis in Drosophila melanogaster (Fruit fly)

Class: Amino-acid biosynthesis

Sub-pathway: L-homocysteine from S-adenosyl-L-homocysteine
Step 1 of 1: Adenosylhomocysteinase, gene Ahcy, UniProt Q27580, EC 3.13.2.1
  S-adenosyl-L-homocysteine + H2O = L-homocysteine + adenosine [RHEA:21708] PMID:27313316
  Cofactors: NAD(+)
  Regulation: Adenosylhomocysteinase activity is inhibited by blue light-induced oxidative stress or H(2)O(2) treatment (PubMed:40971386). Redox-regulated enzyme that is inhibited by reversible oxidation of Cys-195 (PubMed:40971386).
  Evidence for the pathway: curator inference (PMID:27313316)
